19-Hydroxyandrostenedione (cpd03137) in ModelSEED biochemistry

formula C19H26O3, charge 0, mass 302.0; SMILES C[C@]12CC[C@H]3[C@@H](CC=C4CC(=O)CC[C@@]43CO)[C@@H]1CCC2=O; InChIKey ZEBYTGLGGWSIJJ-BGJMDTOESA-N

Synonyms: 19-Hydroxyandrost-4-ene-3,17-dione; 19-hydroxyandro-4-stene-3,17-dione; 19-hydroxyandrost-4-ene-3,17-dione

KEGG C05290; MetaCyc CPD66-26; ChEBI 27576

Formed in:
- NADPH + O2 + H+ + Androstenedione => H2O + NADP + 19-Hydroxyandrostenedione (rxn01340, EC 1.14.14.1)
- O2 + Androstenedione + Reduced flavoprotein <=> H2O + 19-Hydroxyandrostenedione + Oxidized flavoprotein (rxn11954, EC 1.14.14.1, 1.14.14.14)
- O2 + Androstenedione + Reduced-Flavoproteins <=> H2O + H+ + 19-Hydroxyandrostenedione + Oxidized-Flavoproteins (rxn26974, EC 1.14.14.1)
- O2 + Androstenedione + Reduced flavin <=> H2O + H+ + 19-Hydroxyandrostenedione + Flavin (rxn44385)
- O2 + Androstenedione + reduced [NADPH--hemoprotein reductase] <=> H2O + H+ + 19-Hydroxyandrostenedione + oxidized [NADPH--hemoprotein reductase] (rxn50774)
Consumed in:
- NADPH + 19-Hydroxyandrostenedione => NADP + 3 H+ + 19-Oxoandrostendione (rxn03257)
- NADPH + O2 + H+ + 19-Hydroxyandrostenedione => 2 H2O + NADP + 19-Oxoandrostendione (rxn11616)
- O2 + 19-Hydroxyandrostenedione + Reduced flavoprotein <=> 2 H2O + 19-Oxoandrostendione + Oxidized flavoprotein (rxn12000, EC 1.14.14.1)
- O2 + 19-Hydroxyandrostenedione + Reduced-Flavoproteins <=> 2 H2O + H+ + 19-Oxoandrostendione + Oxidized-Flavoproteins (rxn26975, EC 1.14.14.1)
- O2 + 19-Hydroxyandrostenedione + Reduced flavin <=> 2 H2O + H+ + 19-Oxoandrostendione + Flavin (rxn46520)
- O2 + 19-Hydroxyandrostenedione + reduced [NADPH--hemoprotein reductase] <=> 2 H2O + H+ + 19-Oxoandrostendione + oxidized [NADPH--hemoprotein reductase] (rxn50775)